Insulin-PI3K signaling facilitates cell proliferation and glucose metabolism via serine/threonine protein kinase B (AKT)-dependent and -independent mechanisms
Endometrial Cancer as a Metabolic Disease with Dysregulated PI3K Signaling: Shedding Light on Novel Therapeutic Strategies. Satoru Kyo, et al. Int J Mol Sci. 2020 Sep;21(17):6073. PMC7504460, F2

Insulin-PI3K signaling facilitates cell proliferation and glucose metabolism via serine/threonine protein kinase B (AKT)-dependent and -independent mechanisms. The interaction of insulin with the insulin receptor (IR) triggers phosphoinositide 3-kinase (PI3K)-regulated signaling, in which phosphatidylinositol 3,4,5-triphosphate (PIP3) recruits phosphoinositide-dependent kinase 1 (PDK1), the serine/threonine kinase AKT, and other factors to the cell membrane where the signals are propagated via a series of serine/threonine kinase and tyrosine kinase activities. Phosphatase and tensin homologue (PTEN) can dephosphorylate PIP3 to form PIP2, limiting activation of this pathway, and loss-of-function mutations in PTEN cause significant elevations in PIP3, a driving force of this pathway. Phosphorylated AKT inhibits downstream targets via phosphorylation, including forkhead box protein O (FOXO)-1 and glycogen synthase kinase (GSK), both of which normally function to inhibit cell growth. Phosphorylated AKT also inhibits thioredoxin-interacting protein (TXNIP), an adaptor for endocytosis of glucose transporters (GLUTs), leading to dissociation from the GLUTs, inhibition of their endocytosis, and rapid glucose uptake upon insulin stimulation. AKT phosphorylation leads to activation of mammalian target of rapamycin (mTOR), a protein kinase that controls cell proliferation via activation of the eukaryotic initiation factor 4E-binding protein-1 (4E-BP-1) complex and S6 kinase 1 (S6K1), which phosphorylates ribosomal S6 protein (rpS6). Insulin-PI3K signaling also activates an AKT-independent pathway, in which PIP3-recruited Ras-related C3 botulinus toxin substrate (RAC) activation leads to disruption of the actin cytoskeleton and release of filamentous actin (F-actin)-bound aldolase A (ALDOA), resulting in aldolase activation that promotes the glycolysis pathway. Additionally, PI3K signaling activates serum and glucocorticoid-induced protein kinase (SGK1) via PDK phosphorylation independent of AKT and can phosphorylate overlapping substrates of AKT, resulting in bypass of the AKT pathway. Metformin inhibits oxidative phosphorylation (OXPHOS) at the mitochondrial level, resulting in a decrease in the proton gradient across the inner mitochondrial membrane and leading to a reduction in proton-driven synthesis of adenosine triphosphate (ATP) and an increase in the ratio of cellular adenosine monophosphate (AMP) to ATP. This leads to preferential AMP binding to AMP-activated protein kinase (AMPK) and a conformational change that allows for phosphorylation/activation of AMPK by liver kinase B1 (LKB1). Activated AMPK converts cells to a catabolic state through AMPK-mediated phosphorylation, leading to the inhibition of downstream transcription factors involved in ATP-consuming synthetic pathways. AMPK activation also induces FOXO1 nuclear translocation, activating function of this protein. Additionally, activated AMPK inhibits mTOR to inhibit cell growth. IRS: insulin receptor substrate, p85: regulatory subunit of PI3K, p110: catalytic subunit of PI3K, NAD: nicotinamide adenine dinucleotide, LDH: lactate dehydrogenase, Acetyl-CoA: acetyl coenzyme A, TCA: tricarboxylic acid. → (activation), ⊣ (inhibition).

Candidate Homo sapiens genes, from OCR of the figure and alias matching: TXNIP, MTOR, ALDOA, RPS6
Candidate Mus musculus genes, from OCR of the figure and alias matching: Txnip, Mtor, Aldoa, Rps6
